Ru265
Homo sapiens, Comparative Toxicogenomics Database, MeSH C000726092

Effects on cell and tissue processes:
- Ru265 inhibits the reaction [aristolochic acid I affects regulation of mitochondrial membrane potential], in Hep G2 Cells, Mitochondria (PMID 39426658)
